Organism: Homo sapiens
EC: 1.6.5.2
Location: Cytoplasm
General function: Involved in electron carrier activity
Specific function: The enzyme apparently serves as a quinone reductase in connection with conjugation reactions of hydroquinons involved in detoxification pathways as well as in biosynthetic processes such as the vitamin K-dependent gamma-carboxylation of glutamate residues in prothrombin synthesis.
Domains: Flavodoxin_2 (PF02525)

Reactions:
NAD(P)H+a quinone = NAD(P)(+) + a hydroquinone (experimental data)
reaction R02964 (experimental data)
Vitamin K+NADH+Hydrogen Ion = Reduced Vitamin K+NAD (experimental data; R03643)
reaction R03816 (experimental data)

Pathways:
Doxorubicin Metabolism Pathway (SMP00650); Phenytoin (Antiarrhythmic) Action Pathway (SMP00327); Ubiquinone and other terpenoid-quinone biosynthesis (map00130); Vitamin K Metabolism (SMP00464)

Associated metabolites:
Vitamin K1; FAD; NAD; NADH; NADPH; Menadione (PMID 10190578, 10614691, 10654840, 10939639, 12069105); Quinone; Hydroquinone; Phylloquinol; NADP; alpha-Tocopherol (PMID 20153624); Dicumarol (PMID 10419545, 10683249, 10755406, 10874136, 10949919, 2113031); Menatetrenone; Hydrogen Ion; Menaquinol

Gene Ontology:
Biological process: positive regulation of neuron apoptotic process; negative regulation of catalytic activity; regulation of cellular amino acid metabolic process; synaptic transmission, cholinergic; nitric oxide biosynthetic process; response to toxin; xenobiotic metabolic process; response to oxidative stress; small molecule metabolic process
Cellular component: cytosol
Function: coenzyme binding; electron carrier activity; cofactor binding; catalytic activity; oxidoreductase activity; binding
Molecular function: NAD(P)H dehydrogenase (quinone) activity; cytochrome-b5 reductase activity

References:
PMID 14702039, PMID 15489334, PMID 19608861, PMID 2843525, PMID 1657151, PMID 10543876, PMID 10706635, PMID 11735396, PMID 11587640, PMID 16700548, PMID 1737339, PMID 10447260

Protein: NAD(P)H dehydrogenase [quinone] 1 (gene NQO1, UniProt P15559, HMDBP01689, locus 16q22.1); also called Azoreductase, DT-diaphorase, DTD, Menadione reductase, NAD(P)H:quinone oxidoreductase 1, Phylloquinone reductase, QR1, Quinone reductase 1